ABCC1, ATP-binding cassette, sub-family C (CFTR/MRP), member 1 (Homo sapiens)
============================================================

Lipid-related gene in the LIPID MAPS Proteome Database (LMP003813). Gene ID 4363. UniProt P33527.

Synonyms: ABC29; ABCC; GS-X; MRP; MRP1
Map Location: 16p13.1
Summary: The protein encoded by this gene is a member of the superfamily of ATP-binding cassette (ABC) transporters. ABC proteins transport various molecules across extra-and intra-cellular membranes. ABC genes are divided into seven distinct subfamilies (ABC1, MDR/TAP, MRP, ALD, OABP, GCN20, White). This full transporter is a member of the MRP subfamily which is involved in multi-drug resistance. This protein functions as a multispecific organic anion transporter, with oxidized glutatione, cysteinyl leukotrienes, and activated aflatoxin B1 as substrates. This protein also transports glucuronides and sulfate conjugates of steroid hormones and bile salts. Alternatively spliced variants of this gene have been described but their full-length nature is unknown. [provided by RefSeq, Apr 2012]
Function: Mediates export of organic anions and drugs from the cytoplasm. Mediates ATP-dependent transport of glutathione and glutathione conjugates, leukotriene C4, estradiol-17-beta-o- glucuronide, methotrexate, antiviral drugs and other xenobiotics. Confers resistance to anticancer drugs. Hydrolyzes ATP with low efficiency. {ECO
Similarity: Belongs to the ABC transporter superfamily. ABCC family. Conjugate transporter (TC 3.A.1.208) subfamily.
Similarity: Contains 2 ABC transmembrane type-1 domains.
Similarity: Contains 2 ABC transporter domains.
Subcellular Location: Cell membrane ; Multi-pass membrane protein {ECO
Tissue Specificity: Lung, testis and peripheral blood mononuclear cells.
KEGG pathways: ABC transporters; MicroRNAs in cancer; Vitamin digestion and absorption
GO function: ATPase activity (IDA); ATPase activity, coupled to transmembrane movement of substances (TAS); ATP binding (TAS); transporter activity (TAS)
GO process: arachidonic acid metabolic process (TAS); ATP catabolic process (IDA); cobalamin metabolic process (TAS); leukotriene metabolic process (TAS); response to drug (TAS); small molecule metabolic process (TAS); transmembrane transport (TAS); transport (TAS); vitamin metabolic process (TAS); water-soluble vitamin metabolic process (TAS)
GO component: extracellular vesicular exosome (IDA); integral component of plasma membrane (TAS); membrane (IDA); plasma membrane (IDA)
Domains: AAA+ ATPase domain; ABC transporter type 1, transmembrane domain; ABC transporter, conserved site; ABC_transporter-like; Multi drug resistance-associated protein; P-loop containing nucleoside triphosphate hydrolase